Pathway figure: CO2 upgrading into bioproducts using the abiotic–biotic system
Paper: CO2 upgrading into bioproducts using a two-step abiotic–biotic system. Geonhui Lee, et al. Proc Natl Acad Sci U S A. 2025 Aug 18;122(34). PMC12403087, F1

Caption: CO2 upgrading into bioproducts using the abiotic–biotic system. (A) Process flow for abiotic–biotic conversion of CO2 to chemicals and fuels. CO2 is electrochemically upgraded into C2 oxygenates (such as acetate and ethanol) at the cathode, which are then concentrated in a bio-compatible anolyte. These oxygenates are supplied to a bioreactor where bacteria convert these substrates into valuable bioproducts. The schematic of Cupriavidus necator (C. nectar) shows poly(3-hydroxybutyrate) (PHB) biosynthesis from acetate. Acetate is taken up by C. necator and converted to acetyl-CoA via acetyl-CoA synthetase (acs). Acetyl-CoA enters the TCA cycle for energy generation or serves as a precursor for PHB biosynthesis. In the PHB biosynthetic pathway, PhaA catalyzes the condensation of two molecules of acetyl-CoA to form acetoacetyl-CoA, which is then reduced to 3-hydroxybutyryl-CoA by PhaB. Finally, PhaC polymerizes 3-hydroxybutyryl-CoA into PHB. Red text indicates genes encoding enzymes involved in PHB biosynthesis (17). (B) Carbon footprint comparison between petroleum-based polymers and the two-step system. The two-step system involves the abiotic–biotic conversion of CO2 into PHB, with energy efficiency (EE) referring to the CO2 electrolyzer. In both cases, the yield of the bioreactor is assumed to be 50%
